Class II PI3Ks (Class II phosphoinositide 3-kinases)
Signalling relations curated in SPIKE. Organism: Homo sapiens.
This protein contains a lipid kinase catalytic domain as well as a C-terminal C2 domain, a characteristic of class II PI3-kinases. C2 domains act as calcium-dependent phospholipid binding motifs that mediate translocation of proteins to membranes, and may also mediate protein-protein interactions.

Family with members: PIK3C2A, PIK3C2B, PIK3C2G
Downstream: Class II PI3Ks activates (+) PIP3 [Domin 2000, PMID 10766823]